Ortholog: platelet glycoprotein IX
KEGG ortholog K06263
Symbol: GP9, CD42a

## Pathways
- ECM-receptor interaction (map04512)
- Platelet activation (map04611)
- Hematopoietic cell lineage (map04640)

## Diseases
- Bernard-Soulier syndrome (H00224)
- Macrothrombocytopenia (H01740)

## Functional classification
- KEGG Orthology (KO) > Brite Hierarchies > Protein families: signaling and cellular processes > CD molecules
- CD molecules > Proteins

## Genes in model organisms
- Homo sapiens (human): GP9
- Mus musculus (house mouse): Gp9
- Rattus norvegicus (rat): Gp9
- Danio rerio (zebrafish): gp9

## References
- Hickey MJ et al. Human platelet glycoprotein IX. Characterization of cDNA and localization of the gene to chromosome 3. FEBS Lett 274:189-92 (1990) PMID:2253772
- Ozaki Y et al. Platelet GPIb-IX-V-dependent signaling. J Thromb Haemost 3:1745-51 (2005) doi:10.1111/j.1538-7836.2005.01379.x
